Type: protein
Organism: Homo sapiens

Curated causal relations that act on it:
1. CDR2 (Cerebellar degeneration-related protein 2) increases the expression of [this protein] by transcriptional regulation (indirect).
  Evidence (PMID 20383333): Additionally, cdr2 knockdown lead to a decrease (Table 3) in four other transcripts (AURKA, CENPE, SPC25 and TTK), which are involved in kinetochore and spindle biology

Regulated entity: NUF2
Identifier: Q9BZD4
Protein name: Kinetochore protein Nuf2